L-lysine biosynthesis via DAP pathway in Alkalilimnicola ehrlichii (strain ATCC BAA-1101 / DSM 17681 / MLHE-1)

Class: Amino-acid biosynthesis

Sub-pathway: (S)-tetrahydrodipicolinate from L-aspartate
Step 3 of 4: 4-hydroxy-tetrahydrodipicolinate synthase, gene dapA (Mlg_2476), UniProt Q0A5S1, EC 4.3.3.7
  L-aspartate 4-semialdehyde + pyruvate = (2S,4S)-4-hydroxy-2,3,4,5-tetrahydrodipicolinate + H2O + H(+) [RHEA:34171]
  Location: Cytoplasm
  Function: Catalyzes the condensation of (S)-aspartate-beta-semialdehyde [(S)-ASA] and pyruvate to 4-hydroxy-tetrahydrodipicolinate (HTPA).
  Evidence for the pathway: by sequence model
Step 4 of 4: 4-hydroxy-tetrahydrodipicolinate reductase, gene dapB (Mlg_1898), UniProt Q0A7E5, EC 1.17.1.8
  (S)-2,3,4,5-tetrahydrodipicolinate + NAD(+) + H2O = (2S,4S)-4-hydroxy-2,3,4,5-tetrahydrodipicolinate + NADH + H(+) [RHEA:35323]
  (S)-2,3,4,5-tetrahydrodipicolinate + NADP(+) + H2O = (2S,4S)-4-hydroxy-2,3,4,5-tetrahydrodipicolinate + NADPH + H(+) [RHEA:35331]
  Location: Cytoplasm
  Evidence for the pathway: by sequence model

Sub-pathway: LL-2,6-diaminopimelate from (S)-tetrahydrodipicolinate (succinylase route)
Step 1 of 3: 2,3,4,5-tetrahydropyridine-2,6-dicarboxylate N-succinyltransferase, gene dapD (Mlg_1867), UniProt Q0A7H6, EC 2.3.1.117
  (S)-2,3,4,5-tetrahydrodipicolinate + succinyl-CoA + H2O = (S)-2-succinylamino-6-oxoheptanedioate + CoA [RHEA:17325]
  Location: Cytoplasm
  Evidence for the pathway: by sequence model
Step 3 of 3: Succinyl-diaminopimelate desuccinylase, gene dapE (Mlg_1868), UniProt Q0A7H5, EC 3.5.1.18
  N-succinyl-(2S,6S)-2,6-diaminopimelate + H2O = (2S,6S)-2,6-diaminopimelate + succinate [RHEA:22608]
  Cofactors: Zn(2+), Co(2+)
  Function: Catalyzes the hydrolysis of N-succinyl-L,L-diaminopimelic acid (SDAP), forming succinate and LL-2,6-diaminopimelate (DAP), an intermediate involved in the bacterial biosynthesis of lysine and meso-diaminopimelic acid, an essential component of bacterial cell walls.
  Evidence for the pathway: by sequence model

Sub-pathway: DL-2,6-diaminopimelate from LL-2,6-diaminopimelate
Step 1 of 1: Diaminopimelate epimerase, gene dapF (Mlg_0061), UniProt Q0ACL9, EC 5.1.1.7
  (2S,6S)-2,6-diaminopimelate = meso-2,6-diaminopimelate [RHEA:15393]
  Location: Cytoplasm
  Evidence for the pathway: by sequence model
